dolichyl-phosphate phosphohydrolase
KEGG reaction R01003

Equation
Dolichyl phosphate + H2O <=> Dolichol + Orthophosphate

Compounds
* H2O (C00001, H2O)
* Orthophosphate (C00009, H3PO4)
* Dolichyl phosphate (C00110, C20H37O4P(C5H8)n)
* Dolichol (C00381, C20H36O(C5H8)n)

Substrate-product pairs
* Dolichyl phosphate / Dolichol (RC00017)

Pathways
* N-Glycan biosynthesis (map00510)
* Metabolic pathways (map01100)

Enzymes
* dolichyl-phosphatase (EC 3.1.3.51)

Cross-references
* RHEA: 13800
